ZEB2 (zinc finger E-box binding homeobox 2)
Signalling relations curated in SPIKE. Organism: Homo sapiens.

- Upstream: MIR141 inhibits (-) ZEB2. Luciferase activity assay [Hu 2010, PMID 19830559]
- Upstream: mir-8 inhibits (-) ZEB2 [Gregory 2008, PMID 18376396] [Park 2008, PMID 18381893]
- Upstream: MIR200B inhibits (-) ZEB2. activity assay [Gregory 2008, PMID 18376396] [Kent 2009, PMID 20037478]
- Upstream: MIR200A inhibits (-) ZEB2. activity assay [Gregory 2008, PMID 18376396] [Kent 2009, PMID 20037478]
- Upstream: MIR205 inhibits (-) ZEB2. activity assay [Gregory 2008, PMID 18376396]
- Upstream: MYC inhibits (-) ZEB2 by transcription regulation. MYC putative target genes [Zeller 2006, PMID 17093053]
- Downstream: ZEB2 activates (+) FOXE3 by transcription regulation. In the lens placode [Yoshimoto 2005, PMID 16162653]
- Interacts with: SMAD9 (Y2H) [PMID 15231748]; SMAD3 [PMID 10400677, 15231748]; SMAD2 [PMID 10485843, 15231748]; COPS6 (IP) [PMID 16169070]; SMAD1 (Y2H) [PMID 15231748]